Crosstalk Between ER Stress, Autophagy and Inflammation
Crosstalk Between ER Stress, Autophagy and Inflammation. Sandhya Chipurupalli, et al. Front Med (Lausanne). 2021;8:758311. PMC8602556, F1

Inflammatory/Cytokine signaling regulated by UPR. Upon ER stress, the ER chaperone BiP dissociates from its complex with IRE1, PERK and ATF6 which results in the activation of the three arms of the UPR pathway as shown in the figure. All the three arms of the UPR regulates the production of inflammatory cytokines via different mechanisms which converge on NF-κB activation. PERK also regulates TXNIP through the induction of ATF5 which in turn modulates NLRP3 inflammasome resulting in enhanced inflammation. Calcium disruption induced ER stress activates STING pathway resulting in the production of IFN-1.

Possible Homo sapiens genes, matched automatically to the figure's text: ATF6, TBK1, EIF2A, TRAF2, ATF5, ATF4, ATF6B, TXNIP, IRF3, NLRP3, IL1B
